CPD-11512 (cpd22978) in ModelSEED biochemistry

formula C15H5O3R9, charge 0; SMILES *c1c(*)c(*)c([C@H]2Oc3c(*)c(*)c(*)c(*)c3[C@H](O)[C@@H]2O)c(*)c1*

Synonyms: (2R,3S,4S)-leucoanthocyanidins; a (2R,3S,4S)-leucoanthocyanidin; a flavan-3,4 -diol

MetaCyc CPD-11512; ChEBI 138176

Formed in:
- H2O + NADP + CPD-10359 <=> NADPH + H+ + CPD-11512 (rxn48050)
Consumed in:
- CPD-11512 <=> CPD-10359 (rxn21050)
- O2 + 2-Oxoglutarate + CPD-11512 <=> 2 H2O + CO2 + Succinate + 3-OH-Anthocyanidins (rxn41925, EC 1.14.20.4)
- NADP + CPD-11512 <=> NADPH + H+ + 2R-3R-Dihydroflavonols (rxn48059)
- O2 + 2-Oxoglutarate + CPD-11512 <=> H2O + CO2 + Succinate + CPD-19723 (rxn48203)
- O2 + 2-Oxoglutarate + CPD-11512 <=> H2O + CO2 + Succinate + a (4S)-2,3-dehydroflavan-3,4-diol (rxn53700)